Compound: trans-2-Methyl-5-isopropylhexa-2,5-dienoic acid
KEGG compound C11943

Properties:
* Formula: C10H16O2
* Exact mass: 168.1150
* Mol weight: 168.23

Reactions:
* trans-2-Methyl-5-isopropylhexa-2,5-dienal + NAD+ + H2O <=> trans-2-Methyl-5-isopropylhexa-2,5-dienoic acid + NADH + H+ (R06408, EC 1.2.1.-)
* trans-2-Methyl-5-isopropylhexa-2,5-dienoic acid + ATP + CoA <=> trans-2-Methyl-5-isopropylhexa-2,5-dienoyl-CoA + AMP + Diphosphate (R06410, EC 6.2.1.-)

Pathways:
* Pinene, camphor and geraniol degradation (map00907)

Classification:
* Lipids > PR  Prenol lipids > PR01 Isoprenoids > PR0102 C10 isoprenoids (monoterpenes) > PR010202 Irregular acyclic monoterpenoids

Cross-references:
* CAS: 65860-54-0
* PubChem: 14104
* ChEBI: 27050
* NIKKAJI: J2.002.542E
